UHRF1
Organism: Homo sapiens

Complexes listed under this subunit:
1. DPPA3 x4, UHRF1 x4 [PDB; PDB:8xv8, PDB:8wms, PDB:8xv7]
2. UHRF1 x2 [PDB; PDB:3clz, PDB:8jig, PDB:2faz, PDB:3sox, PDB:7fb7, PDB:6vcs, PDB:4qqd, PDB:5iay]